Pathway figure: Diagram of KATPHI Beta-cell glucose and amino acid metabolism
Paper: Functional and Metabolomic Consequences of KATP Channel Inactivation in Human Islets. Changhong Li, et al. Diabetes. 2017 Jul;66(7):1901-1913. PMC5482088, F6

Caption: Diagram of KATPHI β-cell glucose and amino acid metabolism. In KATPHI, inactivating mutations of the β-cell KATP channels result in chronic β-cell depolarization and elevation of [Ca2+]i, which leads to alterations in fuel sensing and dramatic changes in fuel metabolism. Glycolysis is markedly increased, and the serine/glycine biosynthesis pathway is activated. The activation of a serine/glycine biosynthesis pathway may lead to increased nucleotide biosynthesis, β-cell nucleomegaly, and increased β-cell proliferation. KATPHI islets also have impaired GABA shunt and increased glutamine biosynthesis. Increased mitochondrial mass, oxygen consumption, and ATP synthase expression lead to high production of ATP. High rate of insulin release and increased expression of ATPases result in high ATP consumption. 3-PG, 3-phospoglycerate; α-KG, α-ketoglutarate; ALT, alanine transaminase; GDH, glutamate dehydrogenase; Glu, glutamate; GS, glutamine synthetase; OAA, oxaloacetate; PAST1, phosphoserine aminotransferase 1; PC, pyruvate carboxylase; PDH, pyruvate dehydrogenase; TAs, transaminases; TCA cycle, tricarboxylic acid cycle.
